Reaction: CDP diacylglycerol(plasmodium,C18:1,C18:1) (MNXM1092678) + diphosphate (MNXM11) = Phosphatidic acid(plasmodium,C18:1,C18:1) (MNXM1093603) + CTP (MNXM1103718)
Not balanced or not checked.

The same reaction in each source database:
- BiGG: Diphosphate + CDP diacylglycerol(plasmodium,C18:1,C18:1) = CTP C9H12N3O14P3 + H+ + Phosphatidic acid(plasmodium,C18:1,C18:1)

Names: Phosphatidate cytidyly transferase(C18:1,C18:1)

Source identifiers: BiGG CDS_18_1_18_3
MetaNetX MNXR155125
